Organism: Homo sapiens

Regulation collected from pathway and interaction resources:
1. hsa-miR-373-3p targets the mRNA of [this gene product] [miRecords; PMID 15685193]

Intercellular roles and location: intracellular, transmembrane

Target: TMEM263
Identifier: Q8WUH6
Protein name: Transmembrane protein 263